Text mining of the figure suggests these Homo sapiens genes: PC, PALM, PGP, GPI

Caption: Proposed lipid metabolic pathways in Giardia. The model proposes that PC and lyso-PC, which are abundant in the growth medium, can be taken up by Giardia with the help of gPLT or gFLIP (step 1). Diacylglycerol (DAG) and FA are internalised by specific transporter(s) from the growth medium (steps 2 & 3). Internalised PC can be converted to PS with the help of gPSS1-like enzyme encoded by putative gpss gene (step 4). Giardia expresses psd gene (), and its possible encoded product (gPSD) may facilitate PE synthesis from PS (step 5). The putative gpss can also encode gPSS2-like enzyme for the synthesis of PS from PE (step 6). Because PG is the major phospholipid in Giardia and is not present in the growth media (), it is likely that Giardia has the ability to synthesize PG not only by CDP-DAG pathway (step 16) but also by the headgroup remodelling reaction shown in step 9. Similarly, PI is synthesized from PC by base or headgroup exchange reactions from PG (step 10). However, the presence of these two pathways—i.e., PC -> PG and PG -> PI—is yet to be elucidated in Giardia or other eukaryotic cells. PI can be converted to various phosphinositides facilitated by gpiks (step 11) as mentioned before (; ). Giardial plb and lpl gene may be responsible for synthesizing glycerophosphorylcholine from PC and lyso-PC, respectively (steps 7 & 8). Diacylglycerol (DAG) obtained from the growth medium can be converted to CDP-DAG (step 13) and serves as a precursor for TAG (step 14), PG (step 15), and PI (step 16). Exogenous FAs can produce unsaturated FAs (MUFA and PUFA) and elongated FAs as depicted in steps 18 & 19. Exogenous PalmA can be used as a precursor to synthesize 3-ketosphinganine with the help of gspts (steps 20–21). Similarly, both ceramide and SM can be acquired from the growth medium (step 22) by endocytic and non-endocytic pathways. Exogenously obtained SM can be hydrolyzed by gsmases to produce ceramide (step 23), and ceramide can be used to synthesize GlcCer (step 24). PC, phosphatidylcholine; lyso-PC, lyso-phosphatidylcholine; PS, phosphatidylserine; PE, phosphatidylethanolamine; PIP, phosphatidylinositol phosphate; PIP2, phosphatidylinositol bisphosphate; PIP3, phosphatidylinositol triphosphate; DAG, diacylglycerol; TAG, triacylglycerol; CTP, cytidine triphosphate; FA, fatty acid; MUFA, monounsaturated fatty acid; PUFA, polyunsaturated fatty acid; SM, sphingomyelin; GlcCer, glucosylceramide. For better understanding, phospholipid pathways are shown in red, neutral lipids (DAG and TAG) in black, FAs in green, and SLs in pink.
Paper: Lipid metabolism in Giardia: a post-genomic perspective. M. YICHOY, et al. Parasitology. ;138(3):267-278. PMC3132189, Fig. 4
Pathway figure: Proposed lipid metabolic pathways in Giardia
